monoglucosyldiacylglycerol epimerase
Rhea reaction RHEA:46928

Enzyme classification: EC 5.1.3.34, monoglucosyldiacylglycerol epimerase
Equation: a 1,2-diacyl-3-O-(beta-D-glucopyranosyl)-sn-glycerol = a 1,2-diacyl-3-O-(beta-D-galactosyl)-sn-glycerol
Left side:
- a 1,2-diacyl-3-O-(beta-D-glucopyranosyl)-sn-glycerol [3-β-D-glucosyl-1,2-diacyl-sn-glycerol]: CHEBI:75799; formula C11H16O10R2, charge 0; SMILES *C(=O)OC[C@H](CO[C@@H]1O[C@H](CO)[C@@H](O)[C@H](O)[C@H]1O)OC(*)=O
Right side:
- a 1,2-diacyl-3-O-(beta-D-galactosyl)-sn-glycerol [1,2-diacyl-3-β-D-galactosyl-sn-glycerol]: CHEBI:17615; formula C11H16O10R2, charge 0; SMILES [1*]C(=O)OC[C@H](CO[C@@H]1O[C@H](CO)[C@H](O)[C@H](O)[C@H]1O)OC([2*])=O
Reaction SMILES (left to right): *C(=O)OC[C@H](CO[C@@H]1O[C@H](CO)[C@@H](O)[C@H](O)[C@H]1O)OC(*)=O>>[1*]C(=O)OC[C@H](CO[C@@H]1O[C@H](CO)[C@H](O)[C@H](O)[C@H]1O)OC([2*])=O
Status: approved, chemically balanced.
Cross-references: MetaCyc RXN-16647; KEGG R11080
Comment: Cited in: "Lipid biosynthesis in the blue-green alga, Anabaena variabilis II. Fatty acids and lipid molecular species." Sato N., Murata N. Biochimica et Biophysica Acta (BBA) - Lipids and Lipid Metabolism 710(3);279-289,(1982).

Enzymes curated in Swiss-Prot (1 proteins, 1 organisms):
- Synechocystis sp. (strain ATCC 27184 / PCC 6803 / Kazusa): MgdE, Monoglucosyldiacylglycerol epimerase (P74167; experimental; PMID:25197079)

Literature: PMID:25197079
